yybP-ykoY regulon
Bacillus amyloliquefaciens FZB42, RegPrecise 3

Regulator family: RF00080
Regulog: yybP-ykoY - Bacillales
Regulator type: RNA regulatory element
Size: 1 genes in 1 operons
Method: comparative genomics reconstruction; positions are relative to the first gene's start codon

Regulated operons:
Operon ykoY
  Element: GAAATCCCAAAGGGG... at -167 (score 82.7)
  ykoY (RBAM_013210): Membrane protein TerC, possibly involved in tellurium resistance
